Relations of Homo sapiens PIF1 in Comparative Toxicogenomics Database, through Pathway Commons
This database curates links between chemicals and genes. Its gene-to-gene pairs are inferred by rule, often only because both genes are linked to the same chemical, so the cited papers may not show a direct effect.

PIF1 changes the state of PTK2 [PMID 37183367].
PIF1 controls expression of H2AX [PMID 37183367].
PIF1 has its expression controlled by ESR1 [PMID 18310284]; ESR2 [PMID 18310284]; NOG [PMID 27188386].
PIF1 is affected by 17beta-estradiol [PMID 31614463]; 2,3,7,8-tetrachlorodibenzodioxine [PMID 20106945, 21632981, 32109520, 33387578]; 2-methylcholine [PMID 21179406]; N(alpha)-methyl-L-tryptophan [PMID 31054353]; N-Nitrosopyrrolidine [PMID 32234424]; O-methyleugenol [PMID 32234424]; Resveratrol [PMID 23557933]; acrylamide [PMID 32763439]; aflatoxin B1 [PMID 32234424, 33354967]; all-trans-retinoic acid [PMID 23724009]; azathioprine [PMID 22623647]; benzo[a]pyrene [PMID 20106945, 21632981, 26238291, 27901495, 32234424]; benzo[a]pyrene diol epoxide I [PMID 26238291]; butanal [PMID 26079696]; calcitriol [PMID 21592394]; cisplatin [PMID 27594783]; copper(II) oxide [PMID 22077320]; coumestrol [PMID 18310284]; cyclosporin A [PMID 25562108]; diallyl trisulfide [PMID 34995734]; dorsomorphin [PMID 27188386]; formaldehyde [PMID 23649840]; lead(0) [PMID 28903495]; leflunomide [PMID 28988120]; methyl methanesulfonate [PMID 23649840, 26011545].
PIF1 is affected by paracetamol [PMID 26690555, 33387578]; phenylmercury acetate [PMID 27188386]; propanal [PMID 26079696]; quercetin [PMID 21632981]; silicon dioxide [PMID 25895662]; sodium arsenite [PMID 29301061]; sunitinib [PMID 31533062]; temozolomide [PMID 31758290]; testosterone [PMID 21592394]; thymidine [PMID 37183367]; triclosan [PMID 30510588]; valproic acid [PMID 23179753, 26272509, 27188386, 28001369].